Pathway figure: Possible mechanisms by which fibrinolytic factors promote cancer progression and metastasis
Paper: Pro-fibrinolytic factors and cancer progression, metastasis and survival. Yohei Hisada, et al. Arterioscler Thromb Vasc Biol. 2025 Oct;45(10). PMC12576909, F2
Candidate Homo sapiens genes, from OCR of the figure and alias matching: PLG, HGF, VEGFC, LRP1
Candidate Mus musculus genes, from OCR of the figure and alias matching: Plg, Hgf, Lrp1

Caption: Plasmin releases growth factors bound to the extracellular matrix, such as fibroblast growth factor (FGF)-2, hepatocyte growth factor (HGF), and transforming growth factor (TGF)-β1. These growth factors can enhance tumor growth. Plasmin also degrades basement membrane proteins, resulting in increased cancer cell migration. Furthermore, plasmin activates pro-matrix metalloproteinases, which degrade extracellular matrix and enhance cancer cells migration and invasion into tissues. Plasmin activates vascular endothelial growth factor (VEGF)-C and VEGF-D, which stimulate lymphangiogenesis and angiogenesis in tissues and tumors by activating the receptor tyrosine kinases VEGF receptor (R)-2 and VEGFR-3. These lymphangiogenic growth factors promote metastasis via the lymphatic system. Tissue plasminogen activator (tPA) binds to and activates lipoprotein receptor-related protein (LRP) 1, which enhances tumor growth, recruitment of mesenchymal stem cells into the tumor bed, and metastasis. Urokinase plasminogen activator (uPA) activates ERK signaling, which is a pro-survival pathway in cancer cells, possibly via urokinase plasminogen activator receptor (uPAR). uPAR interacts with integrin α5β1 and this leads to activation of the focal adhesion kinase signaling, which increases tumor growth
